Glyoxylate and dicarboxylate metabolism in Clostridium luticellarii
Subsystem of Scott2024 - Genome-scale metabolic model of Clostridium luticellarii (BioModels MODEL2411260001), a genome-scale metabolic model of Clostridium luticellarii. It holds 10 reactions and 14 genes.
The model assigns no subsystems; reactions are grouped by the KEGG pathway of their KEGG reaction, so a group may be only a fragment of its pathway.

1. Acetyl-CoA C-acetyltransferase, EC 2.3.1.9
   2 Acetyl-CoA <-> Acetoacetyl-CoA + CoA  (cytosol)

2. 2-dehydro-3-deoxy-phosphogluconate aldolase, EC 4.1.3.16, 4.1.3.42
   4 Hydroxy 2 oxoglutarate <-> Glyoxylate + Pyruvate  (cytosol)
   Genes: CLJU_RS05705

3. N-Formyl-L-glutamate amidohydrolase, EC 3.5.1.68
   N-Formyl-L-glutamate + H2O -> Formate + L-Glutamate + 2 H+  (cytosol)
   Genes: CLJU_RS12030

4. Glutamine synthetase, EC 6.3.1.2
   ATP + L-Glutamate + Ammonium -> ADP + L-Glutamine + H+ + Phosphate  (cytosol)
   Genes: PRR85624.1

5. Tartronate semialdehyde reductase, EC 1.1.1.60
   2-Hydroxy-3-oxopropanoate + H+ + NADH <-> (R)-Glycerate + NAD+  (cytosol)
   Genes: PRR85203.1

6. Glycerate kinase, EC 2.7.1.31
   ATP + (R)-Glycerate -> 3-Phospho-D-glycerate + ADP + H+  (cytosol)
   Genes: CLJU_RS18905

7. Glycine hydroxymethyltransferase, reversible, EC 2.1.2.1
   L-Serine + 5,6,7,8-Tetrahydrofolate <-> Glycine + H2O + 5,10-Methylenetetrahydrofolate  (cytosol)

8. Glycine Cleavage System, EC 1.4.4.2, 1.8.1.4, 2.1.2.10
   Glycine + NAD+ + 5,6,7,8-Tetrahydrofolate -> CO2 + 5,10-Methylenetetrahydrofolate + NADH + Ammonium  (cytosol)
   Genes: (CLJU_RS11890 or CLJU_RS18485) and CLJU_RS11880 and CLJU_RS11885 and CLJU_RS11895 and CLJU_RS18515

9. Malate dehydrogenase, EC 1.1.1.37, 1.1.1.299
   L-Malate + NAD+ <-> H+ + NADH + Oxaloacetate  (cytosol)
   Genes: CLJU_RS12495 or PRR86075.1

10. Citrate synthase, EC 2.3.3.16, 2.3.3.1, 2.3.3.3
   Acetyl-CoA + H2O + Oxaloacetate -> Citrate + CoA + H+  (cytosol)
   Genes: PRR84440.1

Genes: CLJU_RS05705, CLJU_RS18905, CLJU_RS12030, CLJU_RS11890, CLJU_RS18485, CLJU_RS11880, CLJU_RS11885, CLJU_RS11895, CLJU_RS18515, PRR85624.1, PRR85203.1, CLJU_RS12495, PRR86075.1, PRR84440.1